Category: PTPR
Organism: Homo sapiens
Source: CellChatDB complex, pathway

Members (9):
LRFN4, LRFN5, LRRC4B, LRRC4C, LRRTM4, NTRK3, PTPRD, PTPRF, PTPRS